Pathway figure: Infection routes, invasion mechanisms, and drug inhibition pathways of human coronaviruses on the nervous system
Paper: Infection routes, invasion mechanisms, and drug inhibition pathways of human coronaviruses on the nervous system. Ailong Sha, et al. Front Neurosci. 2023;17:1169740. PMC10150004, F1
Possible Homo sapiens genes, matched automatically to the figure's text: CCL2, CCL4, CXCL10, TH, CXCL9, ACE2, DPP4, TMPRSS2

Caption: Routes of coronaviruses infection. Coronavirus entry routes into the central nervous system (CNS). ➀ Olfactory pathway: Coronaviruses enter from the mouth and bind to the surface receptors of the olfactory nerve. It is transmitted by the olfactory nerve to the olfactory bulb and thence to the nerve center. ➁ Receptor binding: Coronaviruses bind to the host cell receptors by the surface proteins with the assistance of TMPRSS2. On the one hand, coronaviruses enter the host cells through endocytosis and use Cat L to clear S2. Thus coronaviruses can use plasma membrane fusion so that nucleic acid is released. On the other hand, coronaviruses fuse with the host cell membrane through the viral outer membrane, allowing the nucleic acid to enter the host cell. ➂ Trojan horse mechanism: Coronavirus-mediated cytokine storm. After attachment and entry into the epithelial cells through the ACE-2 receptor, the virus may activate the pro-inflammatory pathway through NF-κB signaling, followed by the formation of an inflammasome. Various pro-inflammatory cytokines and chemokines are released, including CCL-2, CCL-4, and CXCL-10. These proteins attract different immune cells in the circulation, like the monocytes, macrophages, and T cells at the site of infection. Additionally, the T lymphocytes release substances (e.g., TNF-β, IL-6, IL-4, IL-12, and IL-23) that in turn affect macrophages and accumulate in the body, creating a pro-inflammatory feedback loop. These cytokines may damage the BBB and activate astrocytes and microglia. In response, the activated microglia and astrocytes produce IL-1β, IL-6, TNF-α, and IL-8. Elevated levels of these inflammatory cytokines can impart neurotoxic effects leading. ➃ Neurons retrograde: After infection of peripheral neurons, coronaviruses spread through retro-transsynaptic neurons (from postsynaptic neurons to presynaptic neurons in reverse), and infect synaptic connected central neurons or other peripheral neuron cell bodies. The solid line shows the process of virus infection, and the dashed line shows the possible route of virus infection.
